Ortholog: transmembrane and coiled-coil domains protein
KEGG ortholog K28793
Symbol: TMCC

Genes in model organisms:
  Homo sapiens (human): TMCC1, TMCC3, TMCC2
  Drosophila melanogaster (fruit fly): Dmtn
  Rattus norvegicus (rat): Tmcc2, Tmcc1, Tmcc3
